GSK3 regulation of STATs, Smads, Beta-catenin, and NFAT
Innate and adaptive immune responses regulated by glycogen synthase kinase-3 (GSK3). Eléonore Beurel, et al. Trends Immunol. ;31(1):24. PMC2818223, F2

GSK3 regulation of STATs, Smads, β-catenin, and NFAT. Among the signal transducer and activator of transcription (STAT) family of transcription factors that are critical mediators of responses to cytokines and growth factors, GSK3 selectively promotes STAT3 and STAT5 activation [,,]. Thus, regulation of transcription factors by GSK3 modulates both the expression of inflammatory molecules and cellular responses stimulated by cytokines. GSK3 also regulates Smad transcription factors that transduce signals generated by TGF-β and other stimulants of cell surface receptors to regulate gene expression [-]. The transcriptional co-activator β-catenin is phosphorylated by GSK3 in the Wnt signaling pathway, which targets β-catenin for proteosomal degradation. Inhibitors of GSK3 or activation of Wnt signaling induce stabilization of β-catenin that leads to its nuclear transport and accumulation to promote Tcf/LEF-mediated transcription. β-catenin also modulates activities of other transcription factors. For example, β-catenin negatively regulates bacteria-induced inflammation by inhibiting NF-κB [], providing an indirect mechanism for GSK3 to promote NF-κB activity by down-regulating β-catenin. Increased β-catenin activity often contributes to the proliferation and survival of immune cells. β-catenin levels are low in unstimulated B cells, but B cell receptor activation triggers accumulation of β-catenin after inducing inhibition of GSK3 []. The T cell receptor (TCR) activates the NFATc (nuclear factor of activated T cells) family of transcription factors that promote antigenic and tolerogenic genetic programs. TCR signals induce nuclear localization of NFAT and GSK3 inactivates NFATc by phosphorylation-dependent stimulation of NFATc nuclear export []. Therefore, inhibition of GSK3 keeps NFATc active, mimicking the CD28 costimulatory signal for T cell proliferation [,,]. Red arrows signify actions regulated by GSK3.

Possible Homo sapiens genes, matched automatically to the figure's text: STAT3, LRP6, LRP5, CTNNB1, CD28
